MNXR188006: reaction in the MetaNetX namespace

Reaction: trans,octacis-decaprenylphospho-beta-D-mannose (MNXM1369515) + AcPIM4 (MNXM744168) = trans,octa-cis-decaprenyl phosphate (MNXM1371455) + H(+) (MNXM1) + AcPIM5 (MNXM744355)
Mass and charge balanced.
EC numbers: 2.4.1.M23

The same reaction in each source database:
- ModelSEED rxn48443: beta-D-Mannosylphosphodecaprenol + AcPIM4 = H+ + Decaprenol phosphate + AcPIM5
